Curated chemical-gene interactions, Comparative Toxicogenomics Database
Organism: Ovis aries

The compound results in decreased activity of protein:
- PTGS1 (PMID 27083140)

Interactions in context:
- Aspirin promotes the reaction [the compound results in decreased activity of PTGS1 protein] (PMID 27083140)

Compound: Pyruvaldehyde (MeSH D011765)
